Lysophosphatidic Acid–Induced EGFR Transactivation Promotes Gastric Cancer Cell DNA Replication by Stabilizing Geminin in the S Phase
Lysophosphatidic Acid–Induced EGFR Transactivation Promotes Gastric Cancer Cell DNA Replication by Stabilizing Geminin in the S Phase. Haile Zhao, et al. Front Pharmacol. 2021;12:706240. PMC8511314, F9

Signaling pathway of LPA-mediated DNA replication initiation. LPA work through LPAR3 to transactive EGFR by MMPs and to increase the expression of geminin protein level in the S phase through PI3K/mTOR signaling pathway. Meanwhile, LPA stimulation induces upregulation of DUB3 in a short time, inhibiting the ubiquitination degradation of geminin protein and enhancing its stability, and then positively regulating the DNA replication initiation of gastric cancer cells.

Automatic matches of the figure's words to Homo sapiens gene names (unchecked): LPA, LPAR3, MTOR, EGFR
